arl6 (ZFIN:ZDB-GENE-041219-2)
GO-CAM causal activity model. Organism: Danio rerio.

Annotated activities:
- arl6 acts causally upstream of or within pectoral fin development [genetic interaction: PMID 18381349]
- arl6 acts causally upstream of or within visual perception [mutant phenotype: PMID 20333246]
- arl6 acts causally upstream of or within Kupffer's vesicle development [mutant phenotype: PMID 18381349]
- arl6 acts causally upstream of or within melanosome transport [genetic interaction: PMID 18381349]
- arl6 acts causally upstream of or within determination of left/right symmetry [genetic interaction: PMID 18381349]
- arl6 acts causally upstream of or within gastrulation [mutant phenotype: PMID 20498079]
- arl6 acts causally upstream of or within regulation of Notch signaling pathway [mutant phenotype: PMID 24681783]